Band2012_DII-Venus_FullModel (BioModels BIOMD0000000413)

Organism: Arabidopsis
Publication: PMID 22393022
Annotated as: GO:0090354, GO:0009958

This model is from the article:
Root gravitropism is regulated by a transient lateral auxin gradient controlled by a tipping-point mechanism.
Band LR, Wells DM, Larrieu A, Sun J, Middleton AM, French AP, Brunoud G, Sato EM, Wilson MH, Péret B, Oliva M, Swarup R, Sairanen I, Parry G, Ljung K, Beeckman T, Garibaldi JM, Estelle M, Owen MR, Vissenberg K, Hodgman TC, Pridmore TP, King JR, Vernoux T, Bennett MJ. Proc Natl Acad Sci U S A.2012 Mar 20;109(12):4668-73 22393022,
Abstract:
Gravity profoundly influences plant growth and development. Plants respond to changes in orientation by using gravitropic responses to modify their growth. Cholodny and Went hypothesized over 80 years ago that plants bend in response to a gravity stimulus by generating a lateral gradient of a growth regulator at an organ's apex, later found to be auxin. Auxin regulates root growth by targeting Aux/IAA repressor proteins for degradation. We used an Aux/IAA-based reporter, domain II (DII)-VENUS, in conjunction with a mathematical model to quantify auxin redistribution following a gravity stimulus. Our multidisciplinary approach revealed that auxin is rapidly redistributed to the lower side of the root within minutes of a 90° gravity stimulus. Unexpectedly, auxin asymmetry was rapidly lost as bending root tips reached an angle of 40° to the horizontal. We hypothesize roots use a "tipping point" mechanism that operates to reverse the asymmetric auxin flow at the midpoint of root bending. These mechanistic insights illustrate the scientific value of developing quantitative reporters such as DII-VENUS in conjunction with parameterized mathematical models to provide high-resolution kinetics of hormone redistribution.
This model corresponds to the full model described in the article.

Compartments: cell (size 1) GO:0005623

Species
- auxin: initial 7.38; UniProt P49677 IAA1
- TIR1: initial 15.4; UniProt Q570C0 TIR1; UniProt Q9ZR12 GRH1; UniProt Q9LW29 AFB2; UniProt Q9LPW7 AFB3
- auxinTIR1: initial 0.28; UniProt P49677 IAA1; UniProt Q570C0 TIR1
- auxinTIR1VENUS: initial 2.78; UniProt P49677 IAA1; UniProt Q570C0 TIR1; UniProt Q9XFM0 IAA28; UniProt Q940U6 FLU
- VENUS: initial 40.4; UniProt Q940U6 FLU; UniProt Q9XFM0 IAA28

Reactions
1. auxin_TIR1association (protein complex formation): auxin + TIR1 => auxinTIR1
   rate = ka * auxin * TIR1
   GO:0006461
2. auxin_TIR1dissociation (dissociation): auxinTIR1 => auxin + TIR1
   rate = kd * auxinTIR1
   GO:0043241
3. auxin_TIR1_VENUSassociation (protein complex formation): auxinTIR1 + VENUS => auxinTIR1VENUS
   rate = la * auxinTIR1 * VENUS
   GO:0006461
4. auxin_TIR1_VENUSdissociation (dissociation): auxinTIR1VENUS => auxinTIR1 + VENUS
   rate = ld * auxinTIR1VENUS
   GO:0043241
5. auxin_TIR1_VENUSdissociationleadingtoubiquitination (dissociation): auxinTIR1VENUS => auxinTIR1
   rate = lm * auxinTIR1VENUS
   GO:0043241
6. auxinproduction (production): (nothing) => auxin
   rate = alpha_tr
   GO:0006412
7. auxindecay (degradation): auxin => (nothing)
   rate = mu * auxin
   GO:0030163
8. VENUSproduction (production): (nothing) => VENUS
   rate = delta
   GO:0006412
9. VENUSphotobleachingdecay (degradation): VENUS => (nothing)
   rate = lambda * VENUS
   GO:0030163

Parameters
kd = 0.334; ka = 0.000822; mu = 0.79; ld = 4.49; lm = 0.175; la = 1.15; delta = 0.486; lambda = 0.00316; TIR1T = 18.5; alpha_tr = 30.5